4-hydroxybenzoate 3-monooxygenase (EC 1.14.13.2): catalytic mechanism

4-hydroxybenzoate 3-monooxygenase is a flavoprotein that catalyses the incorporation of an atom of dioxygen into p-hydroxybenzoate (p-OHB) to form 3,4-dihydroxybenzoate (3,4DOHB). 3,4DOHB subsequently enters the beta-ketioadipate pathway of aromatic degradation, using molecular oxygen and NADPH. The reaction occurs in two parts: reduction of the flavin adenine dinucleotide (FAD) in the enzyme by reduced nicotinamide adenine dinucleotide phosphate (NADPH) in response to binding p-hydroxybenzoate to the enzyme and oxidation of reduced FAD with oxygen to form a hydroperoxide, which then oxygenates p-hydroxybenzoate.
Reference protein: p-hydroxybenzoate hydroxylase, pobA (P20586) of Pseudomonas aeruginosa (strain ATCC 15692 / DSM 22644 / CIP 104116 / JCM 14847 / LMG 12228 / 1C / PRS 101 / PAO1)
Reaction: dioxygen (CHEBI:15379) + 4-hydroxybenzoate (CHEBI:17879) + NADPH(4-) (CHEBI:57783) + hydron (CHEBI:15378) => water (CHEBI:15377) + 3,4-dihydroxybenzoate (CHEBI:36241) + NADP(3-) (CHEBI:58349)

Catalytic residues:
- Tyr201 (Tyr201 in PDB 1doc chain A, CATH 3.30.9.10): hydrogen bond acceptor, hydrogen bond donor, proton acceptor, proton donor, proton relay
- Pro293 (Pro293 in PDB 1doc chain A, CATH 3.50.50.60), main-C: electrostatic stabiliser, hydrogen bond acceptor
- His72 (His72 in PDB 1doc chain A, CATH 3.50.50.60): hydrogen bond acceptor, hydrogen bond donor, proton acceptor, proton donor, proton relay
- Tyr385 (Tyr385 in PDB 1doc chain A, CATH 3.30.9.10): hydrogen bond acceptor, hydrogen bond donor, proton acceptor, proton donor, proton relay
- Lys297 (Lys297 in PDB 1doc chain A, CATH 3.50.50.60): attractive charge-charge interaction, electrostatic stabiliser, steric role

Mechanism proposal 1 (rating 3 of 3): The substrate is deprotonated via a proton relay chain from bulk solvent involving His72-water-water-Tyr385 and Tyr201. A conformational change allows NADP to bind, which initiates a reverse of the first proton transfer and a hydride transfer from NADP to the FAD cofactor. The FAD then undergoes a double bond rearrangement, resulting in the single electron transfer from FAD to dioxygen. The FAD and dioxygen radical species undergo a colligation reaction to form the FAD-peroxo adduct which then abstracts a proton from water. The 4-hydroxybenzoate substrate is deprotonated and then undergoes a double bond rearrangement that results in the ortho-position attacking the FAD-peroxo adduct in a nucleophilic substitution that cleaves the O-O bond. The FAD intermediate deprotonates the hydorxylated aromatic intermediate, cleaving the C-H bond and initiating a double bond rearrangement to yield 3,4-dihydroxybenzoic acid. This then takes a proton from water through the His72-water-water-Tyr385-Tyr201 proton transfer chain. Water deprotonates the 3,4-dihydroxybenzoic acid through the His72-water-water-Tyr385-Tyr201 proton transfer chain. Finally, the FAD-bound hydroxyl group initiates an intramolecular elimination of water, regenerating the FAD cofactor.
Step 1. In a proton transfer chain involving His72-water-water-Tyr385-Tyr201 water deprotonates the 4-hydroxybenzoate substrate.
Step 2. A conformational change allows NADP to bind, which initiates a reverse of the first proton transfer and a hydride transfer from NADP to the FAD cofactor.
Step 3. FAD undergoes a double bond rearrangement that results in the single electron transfer from FAD to dioxygen.
Step 4. The FAD and dioxygen radical species undergo a colligation reaction to form the FAD-peroxo adduct.
Step 5. Protonation of the flavin peroxide would be favoured by the presence of structural water molecules on the re side of the isoalloxazine that have contact with solvent molecules through a channel into the re side of the flavin proximal to the region of the ribityl side chain [PMID:15581585]. Moreover, the rate of formation of the flavin hydroperoxide is not influenced by pH change, which indicates that the proton required for this reaction does not come from the H-bond network [PMID:15568817].
Step 6. In a proton transfer chain involving His72-water-water-Tyr385-Tyr201 water deprotonates the 4-hydroxybenzoate substrate. The substrate undergoes a double bond rearrangement that results in the ortho-position attacking the FAD-peroxo adduct in a nucleophilic substitution that cleaves the O-O bond.
Step 7. The FAD intermediate deprotonates the hydorxylated aromatic intermediate, cleaving the C-H bond and initiating a double bond rearrangement to yield 3,4-dihydroxybenzoic acid. This then takes a proton from water through the His72-water-water-Tyr385-Tyr201 proton transfer chain.
Step 8. Water deprotonates the 3,4-dihydroxybenzoic acid through the His72-water-water-Tyr385-Tyr201 proton transfer chain.
Step 9. The FAD-bound hydroxyl group initiates an intramolecular elimination of water, regenerating the FAD cofactor.
Chemical components: intermediate collapse, assisted keto-enol tautomerisation, radical termination, intermediate terminated, aromatic bimolecular nucleophilic addition, electron transfer, radical formation, cofactor used, intermediate formation, rate-determining step, proton transfer, colligation, native state of cofactor regenerated, overall product formed, bimolecular nucleophilic substitution, hydride transfer, proton relay, aromatic intramolecular elimination, overall reactant used, aromatic unimolecular elimination by the conjugate base, native state of enzyme regenerated
References: Oxygen Reactions inp-Hydroxybenzoate Hydroxylase Utilize the H-Bond Network during Catalysis† (PMID:15568817); Protein dynamics and electrostatics in the function of p-hydroxybenzoate hydroxylase (PMID:15581585); Synergistic Interactions of Multiple Mutations on Catalysis during the Hydroxylation Reaction ofp-Hydroxybenzoate Hydroxylase: Studies of the Lys297Met, Asn300Asp, and Tyr385Phe Mutants Reconstituted with 8-Cl-Flavin† (PMID:11467930); Catalytic function of tyrosine residues in para-hydroxybenzoate hydroxylase as determined by the study of site-directed mutants. (PMID:1910043); Removal of a methyl group causes global changes in p-hydroxybenzoate hydroxylase. (PMID:15924424); pH-dependent structural changes in the active site of p-hydroxybenzoate hydroxylase point to the importance of proton and water movements during catalysis. (PMID:8555229)
